Ro 24-5531
Rattus norvegicus, Comparative Toxicogenomics Database, MeSH C086492

Interactions in context:
- Ro 24-5531 inhibits the reaction [Azoxymethane results in increased expression of CCND1 mRNA] (PMID 12496057)
- Ro 24-5531 inhibits the reaction [Azoxymethane results in increased expression of CCND1 protein] (PMID 12496057)
- Ro 24-5531 inhibits the reaction [Azoxymethane results in increased expression of CDH1 protein] (PMID 12496057)
- Ro 24-5531 inhibits the reaction [Azoxymethane results in increased expression of NOS2 protein] (PMID 12496057)
- Ro 24-5531 inhibits the reaction [Azoxymethane results in increased expression of PTGS2 protein] (PMID 12496057)
